Pathway figure: Mechanisms of Hh signaling pathway in cancer
Paper: The role of hedgehog signaling in gastric cancer: molecular mechanisms, clinical potential, and perspective. Yan Xu, et al. Cell Commun Signal. 2019;17:157. PMC6882007, F2

Caption: Mechanisms of Hh signaling pathway in cancer. a Ligand-independent mechanism: somatic mutations in PTCH1 or SMO lead to constitutive activation of Hh signaling. b-d Ligand-dependent mechanisms: autocrine regulation (b), paracrine regulation (c), and reverse paracrine regulation (d). Figure created with BioRender
